EC 2.5.1.47: cysteine synthase (BRENDA) (part 10 of 14)
Reaction: O-acetyl-L-serine + hydrogen sulfide = L-cysteine + acetate

Source tissue:
- enzyme is constitutively expressed in all tested tissues under normal growth conditions; Oryza sativa Japonica Group [Shen 2019]
- isoforms OAS-TL A and B are the most abundant isoforms in all tissues analyzed. The major isoforms present in cytosol, plastids and mitochondria show significant modifications into up to seven subspecies. Specific isoforms are found to be differentially modified in the leaves, roots, stem and cell culture. Sulfur deficiency does not alter modification of enzyme proteins purified from cell culture that shows the highest complexity of modifications. However, the pattern of enzyme modification is found to be stable within an analyzed tissue; Arabidopsis thaliana [Wirtz 2010]
- quantitative enzyme expression analyis, overview; Leishmania braziliensis [Romero 2015]
- amastigote (intracellular); Leishmania braziliensis [Romero 2015]
- cell suspension culture; Datura inoxia [Kuske 1994]
- culture condition:aerobically-grown cell (A-isozyme expressed under aerobic and the B-isozyme expressed under anaerobic conditions); Salmonella enterica subsp. enterica serovar Typhimurium [Chattopadhyay 2007]
- culture condition:anaerobically-grown cell (A-isozyme expressed under aerobic and the B-isozyme expressed under anaerobic conditions); Salmonella enterica subsp. enterica serovar Typhimurium [Chattopadhyay 2007]
- flower; Glycine max [Zhang 2008b]
- fruit; Capsicum annuum [Roemer 1992]
- gametophyte (male and female); Arabidopsis thaliana [Birke 2013]
- hypocotyl; Spinacia oleracea [Fankhauser 1979]
- leaf; Zea mays, Brassica rapa, Triticum aestivum, Spinacia oleracea, Brassica juncea, Allium tuberosum, Solanum tuberosum, Glycine max, Arabidopsis thaliana, Leucaena leucocephala [Burnell 1984, Thompson 1968, Ascano 1977, Murakoshi 1985, Ikegami 1988a, Yamaguchi 1995, Ikegami 1993, Zhu 1997, Droux 1992, Rolland 1993, Warrilow 2000, Riemenschneider 2005, Zhang 2008b, Birke 2013, Wawrzynska 2013, Harun-Ur-Rashid 2020, Mueller 2017]
- leaf (enzyme activities are increased in presence of Cu, As, Cd, or Pb); Medicago sativa, Lotus japonicus [Pajuelo 2007]
- leaf (enzyme is induced in leaves exposed to salt stress); Arabidopsis thaliana [Romero 2001]
- leaf (of seedling); Oryza sativa Japonica Group [Shen 2019]
- leaf (two isoforms); Spinacia oleracea [Fankhauser 1979]
- node (expressed at the reproductive stage); Oryza sativa Japonica Group [Wang 2020]
- pollen; Arabidopsis thaliana [Birke 2013]
- promastigote; Leishmania braziliensis, Leishmania donovani [Romero 2015, Singh 2016]
- resting cell; Lysinibacillus sphaericus [Nagasawa 1985]
- root; Raphanus sativus, Glycine max [Tamura 1976, Zhang 2008a]
- root (30-35% of activity); Spinacia oleracea [Fankhauser 1979]
- root (expressed in roots at the vegetative growth stage, expressed in the outer cortex and the vascular cylinder in the root mature zone); Oryza sativa Japonica Group [Wang 2020]
- root (in presence of metal ions As, Cd, and Pb, OASTL transcripts are increased especially in roots, where metal accumulation is maximal, while Cu produces a decrease in the transcript levels. Enzyme activities are increased in presence of Cu, As, Cd, or Pb); Medicago sativa, Lotus japonicus [Pajuelo 2007]
- root (induction of activity under stress, 0.025-0.300 mM Cd2+, 100 mM NaCl, or 0.001 mM abscisic acid); Typha latifolia, Phragmites australis [Fediuc 2005]
- root (root plasma membrane SO42- transporter SULTR1,2 physically interacts with the enzyme); Arabidopsis thaliana [Shibagaki 2010]
- root (roots of seedlings); Glycine max [Zhang 2008b]
- seed; Xanthium pennsylvanicum, Glycine max [Maruyama 1998, Zhang 2008a, Zhang 2008b]
- seed (hydrated seeds); Spinacia oleracea [Yamaguchi 1998]
- seed (mainly expressed in developing seeds); Glycine max [Zhang 2008b]
- seed activity peaks in young developing seed and declines thereafter; Glycine max [Chronis 2003]
- seedling; Citrullus lanatus subsp. vulgaris, Arabidopsis thaliana, Oryza sativa Japonica Group [Ikegami 1988b, Birke 2013, Shen 2019]
- seedling (maximal activity); Pisum sativum [Ikegami 1987]
- stem (young stems); Glycine max [Zhang 2008b]
- trophozoite; Entamoeba histolytica [Mori 2018]
- tuber; Solanum tuberosum [Maruyama 2001]

Post-translational modification:
- isoforms OAS-TL A and B are the most abundant isoforms in all tissues analyzed. The major isoforms present in cytosol, plastids and mitochondria show significant modifications into up to seven subspecies. Specific isoforms are found to be differentially modified in the leaves, roots, stem and cell culture. Sulfur deficiency does not alter modification of enzyme proteins purified from cell culture that shows the highest complexity of modifications. However, the pattern of enzyme modification is found to be stable within an analyzed tissue; Arabidopsis thaliana [Wirtz 2010]

Variants:
- direct targeting of Arabidopsis thaliana cysteine synthase complexes with synthetic polypeptides to selectively deregulate cysteine synthesis and enhance cysteine rduction. Several polypeptides based on OAS-TL C amino-acid sequence found at SAT-OASTL interaction sites are designed as probable competitors for serine acetyltransferase binding. After verification of the binding in a yeast two-hybrid assay, the most strongly interacting polypeptide is introduced to different cellular compartments of Arabidopsis thaliana cell via genetic transformation. Transgenic Arabidopsis lines with PEP4 expression show moderate changes in SAT and OAS-TL activities; Arabidopsis thaliana [Wawrzynska 2013]
- enzyme knockout mutant, grows poorly in cysteine-limiting conditions and produces significantly less cysteine than wild-type. Mutant shows increased sensitivity to tellurite, hydrogen peroxide, acid, and diamide. Mutant cells have a significantly reduced ability to recover from starvation in amino acid- or phosphate-limiting conditions; Staphylococcus aureus [Lithgow 2004]
- generation of a OAS-TL A mutant by T-DNA insertion. Generation major isozyme OAS-TL double loss-of-function mutants oastlBC A+/+, oastlAC B+/+, and oastlAB C+/+, leaving only one major OAS-TL in the cytosol, in the plastids, and in the mitochondria, respectively. Extractable OAS-TL activity is not altered in the oastlBC A+/+ mutant compared with the wild-type, while OAS-TL activities are decreased to 30% and 3% in the oastlAC B+/+ and oastlAB C+/+ mutants, respectively. Phenotypes, overview. The incorporation of sulfur into thiols but not thiol steady-state levels is decreased in mutants lacking cytosolic OAS-TL A; Arabidopsis thaliana [Birke 2013]
- generation of a OAS-TL B mutant by T-DNA insertion. Generation major isozyme OAS-TL double loss-of-function mutants oastlBC A+/+, oastlAC B+/+, and oastlAB C+/+, leaving only one major OAS-TL in the cytosol, in the plastids, and in the mitochondria, respectively. Extractable OAS-TL activity is not altered in the oastlBC A+/+ mutant compared with the wild-type, while OAS-TL activities are decreased to 30% and 3% in the oastlAC B+/+ and oastlAB C+/+ mutants, respectively. Phenotypes, overview; Arabidopsis thaliana [Birke 2013]
- generation of a OAS-TL C mutant by T-DNA insertion. Generation major isozyme OAS-TL double loss-of-function mutants oastlBC A+/+, oastlAC B+/+, and oastlAB C+/+, leaving only one major OAS-TL in the cytosol, in the plastids, and in the mitochondria, respectively. Extractable OAS-TL activity is not altered in the oastlBC A+/+ mutant compared with the wild-type, while OAS-TL activities are decreased to 30% and 3% in the oastlAC B+/+ and oastlAB C+/+ mutants, respectively. Phenotypes, overview. Lack of mitochondrial OAS-TL C diminishes the incorporation of OAS into thiols without affecting thiol steady-state levels; Arabidopsis thaliana [Birke 2013]
- knockout of the most abundant cytosolic OAS-TL isoforms oas-a1.1 and osa-a1.2. Total intracellular Cys and glutathione concentrations are reduced, and the glutathione redox state is shifted in favor of its oxidized form. The capability of the mutants to chelate heavy metals does not differ from that of the wild type, but the mutants have an enhanced sensitivity to cadmium. The oas-a1.1 mutant plants are oxidatively stressed, H2O2 production is localized in shoots and roots, spontaneous cell death lesions occur in the leaves, and lignification and guaiacol peroxidase activity are significantly increased; Arabidopsis thaliana [Lopez-Martin 2008]
- null alleles of cytosolic isoform oas-tl A or plastid isoform oas-tl B alone show that cytosolic OAS-TL A and plastid OAS-TL B are completely dispensable, although together they contribute 95% of total OAS-TL activity. An oas-tl AB double mutant, relying solely on mitochondrial OAS-TL C for Cys synthesis, shows 25% growth retardation. Although OAS-TL C alone is sufficient for full development, oas-tl C plants also show retarded growth; Arabidopsis thaliana [Heeg 2008]
- recombinant enzyme expressed in Escherichia coli does not show catalytic activity; Spinacia oleracea [Noda 2016]
- upon expression of the Arabidopsis thaliana enzymes of the cysteine synthase complex, serine-acetyl-transferase SAT and O-acetyl-serine-(thiol)-lyase OAS-TL, cross-binding of Arabidopsis thaliana OAS-TL with Escherichia coli SAT may take place; Escherichia coli [Feldman-Salit 2009]
- upon expression of the enzymes of the cysteine synthase complex, serine-acetyl-transferase SAT and O-acetyl-serine-(thiol)-lyase OAS-TL, cross-binding of Arabidopsis thaliana OAS-TL with Escherichia coli SAT may take place; Arabidopsis thaliana [Feldman-Salit 2009]
- A70S (residue at the substrate binding pocket, important for the H2S-generating activity); Lactiplantibacillus plantarum [Matoba 2017]
- A72S (mutant produces more H2S than wild-type); Bacillus anthracis [Devi 2017]
- DELTAE115-K118 (mutation disables the interaction of O-acetylserine (thiol) lyase with serine acetyltransferase); Saccharomyces cerevisiae [Liszewska 2007]
- E220R (not able to release H2S); Bacillus anthracis [Devi 2017]
- E223G (residue at the substrate binding pocket, important for the H2S-generating activity); Lactiplantibacillus plantarum [Matoba 2017]
- F143A (mutant retains one molecule of pyridoxal 5'-phosphate per subunit, mutant reacts with O-acetylserine but the rate is significantly smaller, kcat/KM (O-acetylserine): 950/Msec); Escherichia coli [Ozaki 2009]
- F143D (mutant retains one molecule of pyridoxal 5'-phosphate per subunit, mutant reacts with O-acetylserine but the rate is significantly smaller, kcat/KM (O-acetylserine): 150/Msec); Escherichia coli [Ozaki 2009]
- F143S (mutant retains one molecule of pyridoxal 5'-phosphate per subunit, mutant reacts with O-acetylserine but the rate is significantly smaller, kcat/KM (O-acetylserine): 380/Msec); Escherichia coli [Ozaki 2009]
- F143Y (mutant retains one molecule of pyridoxal 5'-phosphate per subunit, reaction with O-acetylserine is inhibited); Escherichia coli [Ozaki 2009]
- G162E (naturally occuring mutation, the EMS-induced single nucleotide substitution in the cytosolic OASTL-A1 gene in the Ler-0 accession of Arabidopsis thaliana causes early senescence and death in plants, and is referred to as onset of leaf death3 (old3-1)); Arabidopsis thaliana [Tahir 2013]
- H150A (in contrast to the wild-type protein the mutant protein is colorless after purification, and UV-Vis scanning of the mutant proteins show that there are no absorptions between 300 and 500 nm, mutant protein does not show a comparable activity to the wild-type protein. This suggests that the mutated residue is crucial or pyridoxal 5'-phosphate binding and stabilization); Acidithiobacillus ferrooxidans [Zheng 2009]
- H150A (not active, crucial for cofactor binding); Acidithiobacillus ferrooxidans ATCC 23270 [Zheng 2009]
- H152A (shift in the ketoenamine to enolimine tautomeric equilibrium toward the neutral enolimineine, the internal Schiff base of the free enzyme, the amino acid external Schiff base, and the alpha-aminoacrylate intermediate. The decreased rate of the mutant likely reflects a decrease in the amount of active enzyme as a result of an increased flexibility of the cofactor , which leads to increased rates of interconversion of the open and closed forms of the enzyme and additional interactions between the cofactor and enzyme in the closed form of the enzyme. Analysis of spectral properties); Salmonella enterica subsp. enterica serovar Typhimurium [Tai 2008a]
- H152A (shift in the ketoeneamine to enolimine tautomeric equilibrium towards neutral enolimine in the internal Shiff base of the free enzyme, the amino acid external Schiff base, and the alpha-aminoacrylate intermediate, 2 enzyme conformers are present, decreased rate of the enzyme likely reflects a decrease in the amount of active enzyme as result of the increased cofactor flexibility which stabilizes the nonproductive binding of O3-acetyl-L-serine in the external Schiff base); Salmonella enterica subsp. enterica serovar Typhimurium [Tai 2008a]
- H157N (comparable to wild-type); Arabidopsis thaliana [Bonner 2005]
- H157Q (reduced kcat-value, reduced Km-value); Arabidopsis thaliana [Bonner 2005]
- H168A (in contrast to the wild-type protein the mutant protein is colorless after purification, and UV-Vis scanning of the mutant proteins show that there are no absorptions between 300 and 500 nm, mutant protein does not show a comparable activity to the wild-type protein. This suggests that the mutated residue is crucial or pyridoxal 5'-phosphate binding and stabilization); Acidithiobacillus ferrooxidans [Zheng 2009]
- H168A (not active, crucial for cofactor binding); Acidithiobacillus ferrooxidans ATCC 23270 [Zheng 2009]
- K118A (mutation disables the interaction of O-acetylserine (thiol) lyase with serine acetyltransferase); Saccharomyces cerevisiae [Liszewska 2007]
- K120Q (mutation results in a shift in the tautomeric equilibrium toward the neutral enolimine and an increase in the rate of interconversion of the open and closed forms of the enzyme. A decrease in the rate of both half reactions reflects the stabilization of the external Schiff base. Role of K120 in helping to stabilize the closed conformation of the enzyme by participating in a new bond to the backbone carbonyl of A231); Salmonella enterica subsp. enterica serovar Typhimurium [Tai 2008b]
- K120Q (shift in the tautomeric equilibrium toward the neutral enolimine and an increase of the rate of interconversion of the open and closed forms of the enzyme, probably reflecting the stabilization of the external Schiff base); Salmonella enterica subsp. enterica serovar Typhimurium [Tai 2008b]
- K127A (mutant is inactive for cysteine synthesis and does not form the alpha-aminoacrylate intermediate); Aeropyrum pernix [Nakamura 2012]
- K214A (mutant retains high activity with O-acetylserine and sulfide (40% of the activity of the wild type enzyme), but its activity with O-phosphoserine and sulfide is reduced by more than 100fold. The ability to use thiosulfate as an alternative nucleophile in the sulfhydrylase reaction is greatly reduced, but the mutant shows no change in cysteine desulfurase activity); Trichomonas vaginalis [Westrop 2006]
- K221A/P222E/G223E/P224E (mutation disables the interaction of O-acetylserine (thiol) lyase with serine acetyltransferase); Saccharomyces cerevisiae [Liszewska 2007]
- K30A (in contrast to the wild-type protein the mutant protein is colorless after purification, and UV-Vis scanning of the mutant proteins show that there are no absorptions between 300 and 500 nm, mutant protein does not show a comparable activity to the wild-type protein. This suggests that the mutated residue is crucial or pyridoxal 5'-phosphate binding and stabilization); Acidithiobacillus ferrooxidans [Zheng 2009]
- K30A (not active, crucial for cofactor binding); Acidithiobacillus ferrooxidans ATCC 23270 [Zheng 2009]
- K41A (mutant protein is also colourful as the wild-type protein, mutant protein does not show the same activity as the wild-type protein); Acidithiobacillus ferrooxidans [Zheng 2009]
- K41A (not active); Acidithiobacillus ferrooxidans ATCC 23270 [Zheng 2009]
- K43A (mutation in invariant Lys43 residue, inactive. Mutant forms an external aldimine adduct upon addition of L-methionine or O-ureido-L-serine); Streptomyces lavendulae [Uda 2015]
- K43A (protein is yellow, indicating that it binds pyridoxal 5'-phosphate but has no detectable activity as a cysteine synthase with O-acetylserine or O-phosphoserine and no detectable cysteine desulfurase activity); Trichomonas vaginalis [Westrop 2006]
- K46A (no enzymic activity, crystallization data); Arabidopsis thaliana [Bonner 2005]
- N71A (mutant exhibits formation of the alpha-aminoacrylate intermediate, but the rate constant for its formation from the external Schiff base is decreased by 1 order of magnitude compared to that of the wild type); Salmonella enterica [Tian 2010]
- N77A (reduced kcat-value); Arabidopsis thaliana [Bonner 2005]
- N77D (drastically reduced kcat-value); Arabidopsis thaliana [Bonner 2005]
- Q140E (inactive); Escherichia coli [Zocher 2007]
- Q142A (ability of pyridoxal 5'-phosphate binding is not altered, mutant does not react with O-acetylserine); Escherichia coli [Ozaki 2009]
- Q142A (mutant is unable to form the alpha-aminoacrylate intermediate but produces pyruvate at a rate much greater than that of the wild-type enzyme); Salmonella enterica [Tian 2010]
- Q147A (drastically reduced kcat-value, increased Km-value); Arabidopsis thaliana [Bonner 2005]
- Q147A mutations reduce binding affinity for the C10 peptide corresponding to the C-terminal 10 residues of Arabidopsis serine acetyltransferase; Arabidopsis thaliana [Francois 2006]
- Q147E (drastically reduced kcat-value, increased Km-value); Arabidopsis thaliana [Bonner 2005]
- Q224A (0.2% of wild-type activity); Aeropyrum pernix [Nakamura 2012]
- Q240A (ratio kcat to Km value is 0.4% of wild-type, increase in temperature dependence factors, corresponding to an appreciable increase in the activation energy); Escherichia coli [Zocher 2007]
- R186L (retains one cofactor per subunit, accelerates the reaction with substrate O3-acetyl-L-serine 1.8fold, intermediates are formed faster by 1.5 and 1.3fold, respectively, with azide or thiosulfate than in the wild type); Salmonella enterica subsp. enterica serovar Typhimurium [Ozaki 2008]
- R186P (loss of cofactor leads to enzyme inactivation); Salmonella enterica subsp. enterica serovar Typhimurium [Ozaki 2008]
- R210A (ratio kcat to Km value is 2% of wild-type); Escherichia coli [Zocher 2007]
- R297A (61% of wild-type activity); Aeropyrum pernix [Nakamura 2012]
- R297E (52% of wild-type activity); Aeropyrum pernix [Nakamura 2012]
- R297K (48% of wild-type activity); Aeropyrum pernix [Nakamura 2012]
- S121A (decreased activity for synthesis of ureido-L-serine, increased activity for synthesis of L-cysteine); Streptomyces lavendulae [Uda 2015]
- S121M (decreased activity for synthesis of ureido-L-serine, increased activity for synthesis of L-cysteine); Streptomyces lavendulae [Uda 2015]
- S153A (117% of wild-type activity); Aeropyrum pernix [Nakamura 2012]
- S153T (8% of wild-type activity); Aeropyrum pernix [Nakamura 2012]
- S269A (reduced kcat-value, reduced Km-value); Arabidopsis thaliana [Bonner 2005]
- S269T (reduced kcat-value, reduced Km-value); Arabidopsis thaliana [Bonner 2005]
- S272A (mutant enzyme catalyzes the overall reaction, first half-reaction is decreased by factor 3, the decrease in rate of elimination is compensated by an increase in affinity for O-acetyl-L-Ser); Salmonella enterica subsp. enterica serovar Typhimurium [Daum 2003]
- S272D (mutant enzyme catalyzes the overall reaction); Salmonella enterica subsp. enterica serovar Typhimurium [Daum 2003]
- S69A (mutant exhibits formation of the alpha-aminoacrylate intermediate, but the rate constant for its formation from the external Schiff base is decreased by 1 order of magnitude compared to that of the wild type); Salmonella enterica [Tian 2010]
- S75A (drastically reduced kcat-value); Arabidopsis thaliana [Bonner 2005]
- S75A mutations reduce binding affinity for the C10 peptide corresponding to the C-terminal 10 residues of Arabidopsis serine acetyltransferase; Arabidopsis thaliana [Francois 2006]
- S75N (drastically reduced kcat-value); Arabidopsis thaliana [Bonner 2005]
- S75T (drastically reduced kcat-value); Arabidopsis thaliana [Bonner 2005]
- S75T mutations reduce binding affinity for the C10 peptide corresponding to the C-terminal 10 residues of Arabidopsis serine acetyltransferase; Arabidopsis thaliana [Francois 2006]
- T152A (2% of wild-type activity); Aeropyrum pernix [Nakamura 2012]
- T152S (93% of wild-type activity); Aeropyrum pernix [Nakamura 2012]
- T182A (reduced kcat-value); Arabidopsis thaliana [Bonner 2005]
- T182S (comparable to wild-type); Arabidopsis thaliana [Bonner 2005]
- T185A (drastically reduced kcat-value); Arabidopsis thaliana [Bonner 2005]
- T185S (drastically reduced kcat-value); Arabidopsis thaliana [Bonner 2005]
- T203A (41% of wild-type activity); Aeropyrum pernix [Nakamura 2012]
- T203M (20% of wild-type activity); Aeropyrum pernix [Nakamura 2012]
- T68A (mutant is unable to form the alpha-aminoacrylate intermediate but produces pyruvate at a rate much greater than that of the wild-type enzyme); Salmonella enterica [Tian 2010]
- T68A (ratio kcat to Km value is 0.1% of wild-type, increase in temperature dependence factors, corresponding to an appreciable increase in the activation energy); Escherichia coli [Zocher 2007]
- T68S (ratio kcat to Km value is 55% of wild-type); Escherichia coli [Zocher 2007]
- T74A (drastically reduced kcat-value); Arabidopsis thaliana [Bonner 2005]
- T74S (reduced kcat-value); Arabidopsis thaliana [Bonner 2005]
- T74S mutations reduce binding affinity for the C10 peptide corresponding to the C-terminal 10 residues of Arabidopsis serine acetyltransferase; Arabidopsis thaliana [Francois 2006]
- T78A (reduced kcat-value, reduced Km-value); Arabidopsis thaliana [Bonner 2005]
- T78S (reduced kcat-value, reduced Km-value); Arabidopsis thaliana [Bonner 2005]
- V74T (decreased activity for synthesis of ureido-L-serine, increased activity for synthesis of L-cysteine); Streptomyces lavendulae [Uda 2015]
- W161Y (2fold increase in Vmax and Km-value of O3-acetyl-L-serine); Salmonella enterica subsp. enterica serovar Typhimurium [Campanini 2003]
- W162A (mutation increases the interaction of O-acetylserine (thiol) lyase with serine acetyltransferase); Saccharomyces cerevisiae [Liszewska 2007]
- W50Y (no effect on catalytic rate or affinity of enzyme to first substrate, Km-value for 5-thio-2-nitrobenzoate decrease by 2.7fold); Salmonella enterica subsp. enterica serovar Typhimurium [Campanini 2003]
- Y188A (mutation increases the interaction of O-acetylserine (thiol) lyase with serine acetyltransferase); Saccharomyces cerevisiae [Liszewska 2007]

References:
[Burnell 1984] Burnell, J.N. Sulfate assimilation in C4 plants. Intercellular and intracellular location of ATP sulfurylase, cysteine synthase, and cystathionine beta-lyase in maize leaves (1984), Plant Physiol., 75, 873-875.
[Maruyama 1998] Maruyama, A.; Ishizawa, K.; Takagi, T.; Esashi, Y. Cytosolic beta-cyanoalanine synthase activity attributed to cysteine synthases in cocklebur seeds. Purification and characterization of cytosolic cysteine synthases (1998), Plant Cell Physiol., 39, 671-680.
[Thompson 1968] Thompson, J.F.; Moore, D.P. Enzymatic synthesis of cysteine and S-methylcysteine in plant extracts (1968), Biochem. Biophys. Res. Commun., 31, 281-287.
[Tamura 1976] Tamura, G.; Iwasawa, T.; Masada, M.; Fukushima, K. Some properties of cysteine synthase from radish roots (1976), Agric. Biol. Chem., 40, 637-638.
[Ascano 1977] Ascano, A.; Nicholas, D.J.D. Purification and properties of O-acetyl-L-serine sulphhydrolase from wheat leaves (1977), Phytochemistry, 16, 889-893.
[Fankhauser 1979] Fankhauser, H.; Brunold, C. Localization of O-acetyl-L-serine sulphydrylase in Spinacia oleracea L (1979), Plant Sci. Lett., 14, 185-192.
[Nagasawa 1985] Nagasawa, T.; Dhillon, G.S.; Ishii, T.; Yamada, H. Enzymatic synthesis of L-cysteine by O-acetylserine sulfhydrylase of 3-chloro-L-alanine resistant Bacillus sphaericus L-118 (1985), J. Bacteriol., 2, 365-367.
[Murakoshi 1985] Murakoshi, I.; Ikegami, F.; Kaneko, M. Purification and properties of cysteine synthase from Spinacia oleracea (1985), Phytochemistry, 24, 1907-1911.
[Ikegami 1988a] Ikegami, F.; Kaneko, M.; Kobori, M.; Murakoshi, I. Purification and characterization of cysteine synthase from Brassica juncea (1988), Phytochemistry, 27, 3379-3383.
[Ikegami 1988b] Ikegami, F.; Kaneko, M.; Kamiyama, H.; Murakoshi, I. Purification and characterization of cysteine synthases from Citrullus vulgaris (1988), Phytochemistry, 27, 697-701.
[Ikegami 1987] Ikegami, F.; Kaneko, M.; Lambein, F.; Kuo, Y.H.; Murakoshi, I. Difference between uracilylalanine synthases and cysteine synthases in Pisum sativum (1987), Phytochemistry, 26, 2699-2704.
[Yamaguchi 1995] Yamaguchi, T.; Masada, M. Comparative studies on cysteine synthase isozymes from spinach leaves (1995), Biochim. Biophys. Acta, 1251, 91-98.
[Ikegami 1993] Ikegami, F.; Itagaki, S.; Murakoshi, I. Purification and characterization of two forms of cysteine synthase from Allium tuberosum (1993), Phytochemistry, 32, 31-34.
[Roemer 1992] Roemer, S.; d'Harlingue, A.; Camara, B.; Schantz, R.; Kuntz, M. Cysteine synthase from Capsicum annuum chromoplasts. Characterization and cDNA cloning of an up-regulated enzyme during fruit development (1992), J. Biol. Chem., 267, 17966-17970.
[Kuske 1994] Kuske, C.R.; Ticknor, L.O.; Guzman, E.; Gurley, L.R.; Valdez, J.G.; Thompson, M.E.; Jackson, P.J. Purification and characterization of O-acetylserine sulfhydrylase isoenzymes from Datura innoxia (1994), J. Biol. Chem., 269, 6223-6232.
[Yamaguchi 1998] Yamaguchi, T.; Zhu, X.; Masada, M. Purification and characterization of a novel cysteine synthase isozyme from spinach hydrated seeds (1998), Biosci. Biotechnol. Biochem., 62, 501-507.
[Zhu 1997] Zhu, X.; Yamaguchi, T.; Masada, M. Complexes of serine acetyltransferase and isoenzymes of cysteine synthase in spinach leaves (1997), Biosci. Biotechnol. Biochem., 62, 947-952.
[Droux 1992] Droux, M.; Martin, J.; Sajus, P.; Douce, R. Purification and characterization of O-acetylserine (thiol) lyase from spinach chloroplasts (1992), Arch. Biochem. Biophys., 295, 379-390.
[Rolland 1993] Rolland, N.; Droux, M.; Lebrun, M.; Douce, R. O-acetylserine(thiol)lyase from spinach (Spinacia oleracea L.) leaf: cDNA cloning, characterization, and overexpression in Escherichia coli of the chloroplast isoform (1993), Arch. Biochem. Biophys., 300, 213-222.
[Warrilow 2000] Warrilow, A.G.S.; Hawkesford, M.J. Cysteine synthase (O-acetylserine (thiol) lyase) substrate specificities classify the mitochondrial isoform as a cyanoalanine synthase (2000), J. Exp. Bot., 51, 985-993.
[Romero 2001] Romero, L.C.; Dominguez-Solis, J.R.; Gutierrez-Alcala, G.; Gotor, C. Salt regulation of O-acetylserine(thiol)lyase in Arabidopsis thaliana and increased tolerance in yeast (2001), Plant Physiol. Biochem., 39, 643-647.
[Maruyama 2001] Maruyama, A.; Saito, K.; Ishizawa, K. beta-Cyanoalanine synthase and cysteine synthase from potato: molecular cloning, biochemical characterization, and spatial and hormonal regulation (2001), Plant Mol. Biol., 46, 749-760.
[Daum 2003] Daum, S.; Tai, C.H.; Cook, P.F. Characterization of the S272A,D site-directed mutations of O-acetylserine sulfhydrylase: involvement of the pyridine ring in the alpha,beta-elimination reaction (2003), Biochemistry, 42, 106-113.
[Chronis 2003] Chronis, D.; Krishnan, H.B. Sulfur assimilation in soybean: molecular cloning and characterization of O-acetylserine (thiol) lyase (cysteine synthase) (2003), Crop Sci., 43, 1819-1827.
[Lithgow 2004] Lithgow, J.K.; Hayhurst, E.J.; Cohen, G.; Aharonowitz, Y.; Foster, S.J. Role of a cysteine synthase in Staphylococcus aureus (2004), J. Bacteriol., 186, 1579-1590.
[Campanini 2003] Campanini, B.; Raboni, S.; Vaccari, S.; Zhang, L.; Cook, P.F.; Hazlett, T.L.; Mozzarelli, A.; Bettati, S. Surface-exposed tryptophan residues are essential for O-acetylserine sulfhydrylase structure, function, and stability (2003), J. Biol. Chem., 278, 37511-37519.
[Bonner 2005] Bonner, E.R.; Cahoon, R.E.; Knapke, S.M.; Jez, J.M. Molecular basis of cysteine biosynthesis in plants: Structural and functional analysis of O-acetylserine sulfhydrylase from Arabidopsis thaliana (2005), J. Biol. Chem., 280, 38803-38813.
[Fediuc 2005] Fediuc, E.; Lips, S.H.; Erdei, L. O-acetylserine (thiol) lyase activity in Phragmites and Typha plants under cadmium and NaCl stress conditions and the involvement of ABA in the stress response (2005), J. Plant Physiol., 162, 865-872.
[Chattopadhyay 2007] Chattopadhyay, A.; Meier, M.; Ivaninskii, S.; Burkhard, P.; Speroni, F.; Campanini, B.; Bettati, S.; Mozzarelli, A.; Rabeh, W.M.; Li, L.; Cook, P.F. Structure, mechanism, and conformational dynamics of O-acetylserine sulfhydrylase from Salmonella typhimurium: comparison of A and B isozymes (2007), Biochemistry, 46, 8315-8330.
[Liszewska 2007] Liszewska, F.; Lewandowska, M.; Plochocka, D.; Sirko, A. Mutational analysis of O-acetylserine (thiol) lyase conducted in yeast two-hybrid system (2007), Biochim. Biophys. Acta, 1774, 450-455.
[Westrop 2006] Westrop, G.D.; Goodall, G.; Mottram, J.C.; Coombs, G.H. Cysteine biosynthesis in Trichomonas vaginalis involves cysteine synthase utilizing O-phosphoserine (2006), J. Biol. Chem., 281, 25062-25075.
[Zhang 2008a] Zhang, C.; Meng, Q.; Gai, J.; Yu, D. Cloning and functional characterization of an O-acetylserine(thiol)lyase-encoding gene in wild soybean (Glycine soja) (2008), Mol. Biol. Rep., 35, 527-534.
[Francois 2006] Francois, J.A.; Kumaran, S.; Jez, J.M. Structural basis for interaction of O-acetylserine sulfhydrylase and serine acetyltransferase in the Arabidopsis cysteine synthase complex (2006), Plant Cell, 18, 3647-3655.
[Riemenschneider 2005] Riemenschneider, A.; Riedel, K.; Hoefgen, R.; Papenbrock, J.; Hesse, H. Impact of reduced O-acetylserine(thiol)lyase isoform contents on potato plant metabolism (2005), Plant Physiol., 137, 892-900.
[Tai 2008a] Tai, C.H.; Rabeh, W.M.; Guan, R.; Schnackerz, K.D.; Cook, P.F. Role of histidine-152 in cofactor orientation in the PLP-dependent O-acetylserine sulfhydrylase reaction (2008), Arch. Biochem. Biophys., 472, 115-125.
[Tai 2008b] Tai, C.H.; Rabeh, W.M.; Guan, R.; Schnackerz, K.D.; Cook, P.F. Effect of mutation of lysine-120, located at the entry to the active site of O-acetylserine sulfhydrylase-A from Salmonella typhimurium (2008), Biochim. Biophys. Acta, 1784, 629-637.
[Zocher 2007] Zocher, G.; Wiesand, U.; Schulz, G.E. High resolution structure and catalysis of O-acetylserine sulfhydrylase isozyme B from Escherichia coli (2007), FEBS J., 274, 5382-5389.
[Feldman-Salit 2009] Feldman-Salit, A.; Wirtz, M.; Hell, R.; Wade, R.C. A mechanistic model of the cysteine synthase complex (2009), J. Mol. Biol., 386, 37-59.
[Pajuelo 2007] Pajuelo, E.; Carrasco, J.A.; Romero, L.C.; Chamber, M.A.; Gotor, C. Evaluation of the metal phytoextraction potential of crop legumes. Regulation of the expression of O-acetylserine (thiol)lyase under metal stress (2007), Plant Biol., 9, 672-681.
[Heeg 2008] Heeg, C.; Kruse, C.; Jost, R.; Gutensohn, M.; Ruppert, T.; Wirtz, M.; Hell, R. Analysis of the Arabidopsis O-acetylserine(thiol)lyase gene family demonstrates compartment-specific differences in the regulation of cysteine synthesis (2008), Plant Cell, 20, 168-185.
[Lopez-Martin 2008] Lopez-Martin, M.C.; Becana, M.; Romero, L.C.; Gotor, C. Knocking out cytosolic cysteine synthesis compromises the antioxidant capacity of the cytosol to maintain discrete concentrations of hydrogen peroxide in Arabidopsis (2008), Plant Physiol., 147, 562-572.
[Zheng 2009] Zheng, C.; Nie, L.; Qian, L.; Wang, Z.; Liu, G.; Liu, J. K30, H150, and H168 Are Essential Residues for Coordinating Pyridoxal 5-Phosphate of O-Acetylserine Sulfhydrylase from Acidithiobacillus ferrooxidans (2009), Curr. Microbiol., 60, 461-465.
[Ozaki 2009] Ozaki, S.; Nakahara, A.; Sakaguchi, C. Mutagenesis of Gln-142 and Phe-143 of O-acetylserine sulfhydrylase (2009), J. Biochem. Mol. Biol. Biophys., 4, 117-124.
[Zhang 2008b] Zhang, C.; Meng, Q.; Zhang, M.; Huang, F.; Gai, J.; Yu, D. Characterization of O-acetylserine(thiol)lyase-encoding genes reveals their distinct but cooperative expression in cysteine synthesis of soybean [Glycine max (L.) Merr.] (2008), Plant Mol. Biol. Rep., 26, 277-291.
[Ozaki 2008] Ozaki, S.; Yoshiya, M. Mutagenesis of arginine-186 located on a helix interacting with pyridoxal 5'-phosphate in O-acetylserine sulfhydrylase (2008), Asian J. Biochem., 3, 351-358.
[Wirtz 2010] Wirtz, M.; Heeg, C.; Samami, A.A.; Ruppert, T.; Hell, R. Enzymes of cysteine synthesis show extensive and conserved modifications patterns that include Nalpha-terminal acetylation (2010), Amino Acids, 39, 1077-1086.
[Tian 2010] Tian, H.; Guan, R.; Salsi, E.; Campanini, B.; Bettati, S.; Kumar, V.P.; Karsten, W.E.; Mozzarelli, A.; Cook, P.F. Identification of the structural determinants for the stability of substrate and aminoacrylate external Schiff bases in O-acetylserine sulfhydrylase-A (2010), Biochemistry, 49, 6093-6103.
[Shibagaki 2010] Shibagaki, N.; Grossman, A.R. Binding of cysteine synthase to the STAS domain of sulfate transporter and its regulatory consequences (2010), J. Biol. Chem., 285, 25094-25102.
[Nakamura 2012] Nakamura, T.; Kawai, Y.; Kunimoto, K.; Iwasaki, Y.; Nishii, K.; Kataoka, M.; Ishikawa, K. Structural analysis of the substrate recognition mechanism in O-phosphoserine sulfhydrylase from the hyperthermophilic archaeon Aeropyrum pernix K1 (2012), J. Mol. Biol., 422, 33-44.
[Romero 2015] Romero, I.; Tellez, J.; Romanha, A.J.; Steindel, M.; Grisard, E.C. Upregulation of cysteine synthase and cystathionine beta-synthase contributes to Leishmania braziliensis survival under oxidative stress (2015), Antimicrob. Agents Chemother., 59, 4770-4781.
[Uda 2015] Uda, N.; Matoba, Y.; Oda, K.; Kumagai, T.; Sugiyama, M. The structural and mutational analyses of O-ureido-L-serine synthase necessary for D-cycloserine biosynthesis (2015), FEBS J., 282, 3929-3944.
[Tahir 2013] Tahir, J.; Watanabe, M.; Jing, H.; Hunter, D.; Tohge, T.; Nunes-Nesi, A.; Brotman, Y.; Fernie, A.; Hoefgen, R.; Dijkwel, P. Activation of R-mediated innate immunity and disease susceptibility is affected by mutations in a cytosolic O-acetylserine (thiol) lyase in Arabidopsis (2013), Plant J., 73, 118-130.
[Birke 2013] Birke, H.; Heeg, C.; Wirtz, M.; Hell, R. Successful fertilization requires the presence of at least one major O-acetylserine(thiol)lyase for cysteine synthesis in pollen of Arabidopsis (2013), Plant Physiol., 163, 959-972.
[Wawrzynska 2013] Wawrzynska, A.; Kurzyk, A.; Mierzwinska, M.; Plochocka, D.; Wieczorek, G.; Sirko, A. Direct targeting of Arabidopsis cysteine synthase complexes with synthetic polypeptides to selectively deregulate cysteine synthesis (2013), Plant Sci., 207, 148-157.
[Devi 2017] Devi, S.; Abdul Rehman, S.A.; Tarique, K.F.; Gourinath, S. Structural characterization and functional analysis of cystathionine beta-synthase an enzyme involved in the reverse transsulfuration pathway of Bacillus anthracis (2017), FEBS J., 284, 3862-3880 .
[Matoba 2017] Matoba, Y.; Yoshida, T.; Izuhara-Kihara, H.; Noda, M.; Sugiyama, M. Crystallographic and mutational analyses of cystathionine beta-synthase in the H2S-synthetic gene cluster in Lactobacillus plantarum (2017), Protein Sci., 26, 763-783 .
[Noda 2016] Noda, M.; Nakamura, M.; Takamiya, R.; Tamura, T.; Ito, T.; Kodama, H. A spinach O-acetylserine(thiol)lyase homologue, SoCSaseLP, suppresses cysteine biosynthesis catalysed by other enzyme isoforms (2016), Biochim. Open, 2, 24-32 .
[Singh 2016] Singh, K.; Singh, K.P.; Equbal, A.; Suman, S.S.; Zaidi, A.; Garg, G.; Pandey, K.; Das, P.; Ali, V. Interaction between cysteine synthase and serine O-acetyltransferase proteins and their stage specific expression in Leishmania donovani (2016), Biochimie, 131, 29-44 .
[Mori 2018] Mori, M.; Tsuge, S.; Fukasawa, W.; Jeelani, G.; Nakada-Tsukui, K.; Nonaka, K.; Matsumoto, A.; Omura, S.; Nozaki, T.; Shiomi, K. Discovery of antiamebic compounds that inhibit cysteine synthase from the enteric parasitic protist Entamoeba histolytica by screening of microbial secondary metabolites (2018), Front. Cell. Infect. Microbiol., 8, 409 .
[Wang 2020] Wang, C.; Zheng, L.; Tang, Z.; Sun, S.; Ma, J.F.; Huang, X.Y.; Zhao, F.J. OASTL-A1 functions as a cytosolic cysteine synthase and affects arsenic tolerance in rice (2020), J. Exp. Bot., 71, 3678-3689 .
[Harun-Ur-Rashid 2020] Harun-Ur-Rashid, M.; Oogai, S.; Parveen, S.; Inafuku, M.; Iwasaki, H.; Fukuta, M.; Amzad Hossain, M.; Oku, H. Molecular cloning of putative chloroplastic cysteine synthase in Leucaena leucocephala (2020), J. Plant Res., 133, 95-108 .
[Shen 2019] Shen, J.; Su, Y.; Zhou, C.; Zhang, F.; Zhou, H.; Liu, X.; Wu, D.; Yin, X.; Xie, Y.; Yuan, X. A putative rice l-cysteine desulfhydrase encodes a true L-cysteine synthase that regulates plant cadmium tolerance (2019), Plant Growth Regul., 89, 217-226 .
[Mueller 2017] Mueller, S.M.; Wang, S.; Telman, W.; Liebthal, M.; Schnitzer, H.; Viehhauser, A.; Sticht, C.; Delatorre, C.; Wirtz, M.; Hell, R.; Dietz, K.J. The redox-sensitive module of cyclophilin 20-3, 2-cysteine peroxiredoxin and cysteine synthase integrates sulfur metabolism and oxylipin signaling in the high light acclimation response (2017), Plant J., 91, 995-1014 .